# AT2G46090, sphingoid long-chain bases kinase 2 (Arabidopsis thaliana)

Lipid-related gene in the LIPID MAPS Proteome Database (LMP011301). Gene ID 819217. UniProt O82359.

Synonyms: T3F17.26
Alternate names: sphingoid long-chain bases kinase 2
EC Number: 2.7.-.-
Summary: Encodes a putative sphingosine kinase (SphK) containing the five conserved domains (C1-C5) previously identified in SphKs.
Function: Involved in the production of sphingoid long-chain base (LCB). Is required for the cold-induced accumulation of phytosphingosine-phosphate, the regulation of the cold-responsive MPK6 and reduction of root growth at moderate low temperature. {ECO:0000269 PubMed:22236066}.
Similarity: Contains 1 DAGKc domain. {ECO:0000255 PROSITE- ProRule:PRU00783}.
Subcellular Location: Mitochondrion {ECO:0000269 PubMed:18643979}.
GO function: ATP binding (IEA); D-erythro-sphingosine kinase activity (TAS); diacylglycerol kinase activity (IEA); NAD+ kinase activity (IEA)
GO process: phytosphingosine metabolic process (IMP); protein kinase C-activating G-protein coupled receptor signaling pathway (IEA); response to cold (IMP)
GO component: mitochondrion (IDA)
Domains: ATP-NAD kinase-like domain; Diacylglycerol kinase, catalytic domain; Diacylglycerol/lipid kinase